WNT signaling pathway
Organism: Drosophila melanogaster
Source: FlyPhoneDB

Ligand -> receptor pairs (+ joins subunits):
1. wg -> arr
2. Wnt10 -> arr
3. Wnt2 -> arr
4. Wnt4 -> arr
5. Wnt5 -> arr
6. Wnt6 -> arr
7. dlp -> dally
8. dpp -> dally
9. hh -> dally
10. upd1 -> dally
11. wg -> dally
12. hh -> dlp
13. wg -> dlp
14. wg -> fz
15. Wnt10 -> fz
16. Wnt2 -> fz
17. Wnt4 -> fz
18. Wnt5 -> fz
19. Wnt6 -> fz
20. wg -> fz2
21. Wnt10 -> fz2
22. Wnt2 -> fz2
23. Wnt4 -> fz2
24. Wnt5 -> fz2
25. Wnt6 -> fz2
26. wg -> fz3
27. Wnt10 -> fz3
28. Wnt2 -> fz3
29. Wnt4 -> fz3
30. Wnt5 -> fz3
31. Wnt6 -> fz3
32. wg -> fz4
33. Wnt10 -> fz4
34. Wnt2 -> fz4
35. Wnt4 -> fz4
36. Wnt5 -> fz4
37. Wnt6 -> fz4
38. wntD -> fz4

Ligand-side genes: Wnt10; Wnt2 (Protein Wnt-2); Wnt4 (Protein Wnt-4); Wnt5 (Protein Wnt-5); Wnt6; dlp; dpp (Protein decapentaplegic); hh (Protein hedgehog); upd1; wg (Protein wingless); wntD (Wnt inhibitor of Dorsal protein)
Receptor genes: arr; dally (Division abnormally delayed protein); dlp; fz (Frizzled); fz2 (Frizzled-2); fz3 (Frizzled-3); fz4 (Frizzled-4)